Reaction: UDP-N-acetyl-D-mannosamine + N-Acetyl-D-glucosaminyldiphosphotetradecan <-> UDP + N-Acetyl-beta-D-mannosaminyl-1,4-N-acetyl-D-glucosaminyldiphosphotetradecan (SABIO-RK)

Bacillus subtilis: N-acetylglucosaminyldiphosphoundecaprenol N-acetyl-beta-D-mannosaminyltransferase (EC 2.4.1.187), tagA (P27620). Source: Acceptor substrate selectivity and kinetic mechanism of Bacillus subtilis TagA (PMID 16953575).
  - N-Acetyl-D-glucosaminyldiphosphotetradecan + UDP-N-acetyl-D-mannosamine => N-Acetyl-beta-D-mannosaminyl-1,4-N-acetyl-D-glucosaminyldiphosphotetradecan + UDP; rate law Michaelis-Menten; recombinant; pH 7.8, 22 °C; Km(N-Acetyl-D-glucosaminyldiphosphotetradecan) 0.000193 ± 3.4e-05 M, concentration(N-Acetyl-D-glucosaminyldiphosphotetradecan) 0 to 0.0008 M, concentration(UDP-N-acetyl-D-mannosamine) 0.0006 M, kcat 9.183 s^-1, concentration(unknown compound) 6.6e-08 M, kcat/Km(N-Acetyl-D-glucosaminyldiphosphotetradecan) 4.75e+04 M^-1 s^-1, Vmax 6.067e-07 ± 4e-08 M s^-1
  - N-Acetyl-D-glucosaminyldiphosphotetradecan + UDP-N-acetyl-D-mannosamine => N-Acetyl-beta-D-mannosaminyl-1,4-N-acetyl-D-glucosaminyldiphosphotetradecan + UDP; rate law Michaelis-Menten; recombinant; pH 7.8, 22 °C; Km(N-Acetyl-D-glucosaminyldiphosphotetradecan) 0.000193 ± 1.3e-05 M, concentration(N-Acetyl-D-glucosaminyldiphosphotetradecan) 0 to 0.0008 M, Vmax 6.617e-07 ± 1.667e-08 M s^-1, concentration(unknown compound) 6.6e-08 M, concentration(UDP-N-acetyl-D-mannosamine) 0.0006 M